MetaCyc pathway: saponin biosynthesis IV

13 reactions in ModelSEED biochemistry, ordered through shared intermediates.

1. rxn25318 | RXN-9035.c | 2-beta,3-beta-Dihydroxyolean-12-ene-23,28-dioic acid + UDP-GLUCOSE <=> UDP + Medicagenate-Monoglucosides | EC 2.4.1.-
2. rxn25319 | RXN-9036.c | (3-beta,4-alpha)-3,23-Dihydroxyolean-12-en-28-oic acid + UDP-GLUCOSE <=> UDP + Hederagenin-Monoglucosides | EC 2.4.1.-
3. rxn25320 | RXN-9037.c | Soyasapogenol B + UDP-GLUCOSE <=> UDP + Soyasapogenol-B-Monoglucosides | EC 2.4.1.-
4. rxn25321 | RXN-9038.c | Soyasapogenol E + UDP-GLUCOSE <=> UDP + Soyasapogenol-E-Monoglucosides | EC 2.4.1.-
5. rxn37395 | RXN-9035.c.metaexp.CPD-12575_CPD-9486 | UDP-glucose + 2-beta,3-beta-Dihydroxyolean-12-ene-23,28-dioic acid <=> UDP + 23-Glc-medicagenic acid | EC 2.4.1.-; dG'0 3.1 +/- 0.7 kcal/mol (eQuilibrator)
6. rxn37396 | RXN-9035.c.metaexp.CPD-12575_CPD-9487 | UDP-glucose + 2-beta,3-beta-Dihydroxyolean-12-ene-23,28-dioic acid <=> UDP + H+ + 28-Glc-medicagenic acid | EC 2.4.1.-; dG'0 -1.4 +/- 0.6 kcal/mol (eQuilibrator)
7. rxn37397 | RXN-9036.c.metaexp.CPD-12575_CPD-9484 | UDP-glucose + (3-beta,4-alpha)-3,23-Dihydroxyolean-12-en-28-oic acid <=> UDP + H+ + 3-Glc-hederagenin | EC 2.4.1.-; dG'0 -1.4 +/- 0.6 kcal/mol (eQuilibrator)
8. rxn37398 | RXN-9036.c.metaexp.CPD-12575_CPD-9488 | UDP-glucose + (3-beta,4-alpha)-3,23-Dihydroxyolean-12-en-28-oic acid <=> UDP + 28-Glc-hederagenin | EC 2.4.1.-; dG'0 2.7 +/- 0.7 kcal/mol (eQuilibrator)
9. rxn37399 | RXN-9037.c.metaexp.CPD-12575_CPD-9489 | UDP-glucose + Soyasapogenol B <=> UDP + H+ + 3-Glc-soyasapogenol B | EC 2.4.1.-; dG'0 -1.4 +/- 0.6 kcal/mol (eQuilibrator)
10. rxn37400 | RXN-9037.c.metaexp.CPD-12575_CPD-9490 | UDP-glucose + Soyasapogenol B <=> UDP + H+ + 22-Glc-soyasapogenol B | EC 2.4.1.-; dG'0 -1.4 +/- 0.6 kcal/mol (eQuilibrator)
11. rxn37401 | RXN-9037.c.metaexp.CPD-12575_CPD-9491 | UDP-glucose + Soyasapogenol B <=> UDP + H+ + 23-Glc-soyasapogenol B | EC 2.4.1.-; dG'0 -3.0 +/- 0.6 kcal/mol (eQuilibrator)
12. rxn37402 | RXN-9038.c.metaexp.CPD-12575_CPD-9492 | UDP-glucose + Soyasapogenol E <=> UDP + H+ + 3-Glc-soyasapogenol E | EC 2.4.1.-; dG'0 -1.4 +/- 0.6 kcal/mol (eQuilibrator)
13. rxn37403 | RXN-9038.c.metaexp.CPD-12575_CPD-9493 | UDP-glucose + Soyasapogenol E <=> UDP + H+ + 23-Glc-soyasapogenol E | EC 2.4.1.-; dG'0 -3.0 +/- 0.6 kcal/mol (eQuilibrator)

Classes: Triterpenoid Biosynthesis; Terpenoid Biosynthesis; Secondary Metabolite Biosynthesis